Pathway of transsulfuration and methionine synthesis in Neurospora crassa
Sulfur-regulated control of the met-2+ gene of Neurospora crassa encoding cystathionine β-lyase. Brad S Reveal, et al. BMC Res Notes. 2013;6:259-259. PMC3716945, F1

Pathway of transsulfuration and methionine synthesis in Neurospora crassa. Cystathionine β-lyase, encoded by the met-2+ gene, is shown in its role in the conversion of cystathionine to homocysteine. Cystathionine γ-lyase (encoded by cys-16+), which converts cystathionine to cysteine, has been characterized previously []. Abbreviations: SAM, S-adenosylmethionine; SAH, S-adenosylhomocysteine.
